FKBP-type peptidyl-prolyl cis-trans isomerase slyD (slyD, b3349, UniProt P0A9K9); also called PPIase, Histidine-rich protein, Metallochaperone slyD, Rotamase, Sensitivity to lysis protein D, WHP

Organism: Escherichia coli K-12 MG1655
EC: 5.2.1.8
Location: Cytoplasm
General function: Posttranslational modification, protein turnover, chaperones
Specific function: Also involved in hydrogenase metallocenter assembly, probably by participating in the nickel insertion step. This function in hydrogenase biosynthesis requires chaperone activity and the presence of the metal-binding domain, but not PPIase activity

Reactions:
Peptidylproline (omega = 180) <=> Peptidylproline (omega = 0)

Gene Ontology:
Process: cellular protein metabolic process; macromolecule metabolic process; metabolic process; protein folding; protein metabolic process

References:
PMID 12100551, PMID 9278503, PMID 17215254, PMID 16738553, PMID 7540828, PMID 9188461, PMID 19947632, PMID 19645725, PMID 8300625, PMID 16388577, PMID 19356587, PMID 8300624, PMID 15569666, PMID 17720786